S-adenosyl-L-methionine biosynthesis in Oleidesulfovibrio alaskensis (strain ATCC BAA-1058 / DSM 17464 / G20) (Desulfovibrio alaskensis)

Class: Amino-acid biosynthesis

Sub-pathway: S-adenosyl-L-methionine from L-methionine
Step 1 of 1: S-adenosylmethionine synthase, gene metK (Dde_1496), UniProt Q311V1, EC 2.5.1.6
  L-methionine + ATP + H2O = S-adenosyl-L-methionine + phosphate + diphosphate [RHEA:21080]
  Cofactors: Mg(2+), K(+)
  Location: Cytoplasm
  Evidence for the pathway: by sequence model
